CTRB1
Organism: Homo sapiens
Identifier: P17538
Protein name: Chymotrypsinogen B

Regulation collected from pathway and interaction resources:
Binding partners, no direction known: SERPINA1 [HPRD, SPIKE; PMID 6983488, 16189514]; SERPINA3 [HPRD, SPIKE; PMID 2435303, 16189514]

Intercellular roles and location: ecm, extracellular, secreted